1,2-Diisotetradecanoyl-sn-glycerol (cpd15703) in ModelSEED biochemistry

formula C31H60O5, charge 0, mass 512.0

Formed in:
- H2O + 1,2-diisotetradecanoyl-sn-glycerol 3-phosphate <=> Phosphate + H+ + 1,2-Diisotetradecanoyl-sn-glycerol (rxn10240, EC 3.1.3.4)
Consumed in:
- ATP + 1,2-Diisotetradecanoyl-sn-glycerol <=> ADP + 1,2-diisotetradecanoyl-sn-glycerol 3-phosphate (rxn10255, EC 2.7.1.107)
- UDP-glucose + 1,2-Diisotetradecanoyl-sn-glycerol <=> UDP + H+ + Monoglucosyl-1,2 diisotetradecanoylglycerol (rxn10285)